tetracosanoate (cpd05235) in ModelSEED biochemistry

formula C24H47O2, charge -1, mass 367.0; SMILES CCCCCCCCCCCCCCCCCCCCCCCC(=O)[O-]; InChIKey QZZGJDVWLFXDLK-UHFFFAOYSA-M

Synonyms: CH3-[CH2]22-COO(-); Lignocerat; Lignoceric acid; Tetracosanoat; Tetracosanoic acid; lignocerate; lignoceric acid; n-tetracosanoate

KEGG C08320; MetaCyc TETRACOSANOATE; ChEBI 31014; BiGG lgnc, ttc

Formed in:
- 6 NADPH + 9 H+ + 3 Malonyl-CoA + ocdca => 3 H2O + 6 NADP + 3 CoA + 3 CO2 + tetracosanoate (rxn09424)
- tetracosanoate [inside] <=> tetracosanoate [outside] (rxn09842)
- H2O + Lignoceroyl-CoA => CoA + H+ + tetracosanoate (rxn11720, EC 3.1.2.-)
- H2O + tetracosanoyl-CoA  (n-C24:0CoA) <=> CoA + H+ + tetracosanoate (rxn30427)
- H2O + NADP + (15Z)-tetracos-15-enal => NADPH + tetracosanoate (rxn36489, EC 1.2.1.5)
- H2O + NAD + (15Z)-tetracos-15-enal => NADH + tetracosanoate (rxn36490, EC 1.2.1.5)
- H2O + NADP + tetracosanal => NADPH + 2 H+ + tetracosanoate (rxn36556, EC 1.2.1.5)
- H2O + NAD + tetracosanal => NADH + 2 H+ + tetracosanoate (rxn36557, EC 1.2.1.5)
- H2O + Cer(d18:0/24:0) <=> Sphinganine + tetracosanoate (rxn50244)
- H2O + N-tetracosanoyl-4-hydroxysphinganine <=> tetracosanoate + Phytosphingosine (rxn50245)
- H2O + N-tetracosanoyl-sphing-4-enine <=> Sphingoid + tetracosanoate (rxn51359)
- H2O + 1-tetracosanoylglycerol => H+ + Glycerol + tetracosanoate (rxn54407)
- H2O + N-tetracosanoyl-taurine <=> Taurine + tetracosanoate (rxn55406)
- H2O [inside] + ATP [inside] + tetracosanoate [inside] => ADP [inside] + Phosphate [inside] + H+ [inside] + tetracosanoate [outside] (rxn56236)
Consumed in:
- 2 NADPH + 3 H+ + Malonyl-CoA + tetracosanoate => H2O + 2 NADP + CoA + CO2 + hexacosanoate (rxn09423)
- ATP + CoA + tetracosanoate <=> PPi + AMP + Lignoceroyl-CoA (rxn09446)
- O2 + 2 H+ + tetracosanoate + 2 Fe(II)-[cytochrome b5] <=> H2O + (R)-2-hydroxytetracosanoate + 2 Fe(III)-[cytochrome b5] (rxn50832)
- O2 + tetracosanoate + reduced [NADPH--hemoprotein reductase] <=> H2O + H+ + 24-hydroxytetracosanoate + oxidized [NADPH--hemoprotein reductase] (rxn51049)
- ATP [inside] + CoA [inside] + H+ [outside] + tetracosanoate [outside] <=> PPi [inside] + AMP [inside] + H+ [inside] + Lignoceroyl-CoA [inside] (rxn53211)